Equation: 5,6-dihydrouridine(20b) in tRNA + NADP(+) = uridine(20b) in tRNA + NADPH + H(+)
Left side:
- 5,6-dihydrouridine(20b) in tRNA: GENERIC:13538; reactive part 5,6-dihydrouridine 5'-phosphate residue (CHEBI:74443, position 20b)
- NADP(+) [NADP(3−)]: CHEBI:58349; formula C21H25N7O17P3, charge -3; SMILES NC(=O)c1ccc[n+]([C@@H]2O[C@H](COP(=O)([O-])OP(=O)([O-])OC[C@H]3O[C@@H](n4cnc5c(N)ncnc54)[C@H](OP(=O)([O-])[O-])[C@@H]3O)[C@@H](O)[C@H]2O)c1
Right side:
- uridine(20b) in tRNA: GENERIC:13537; reactive part UMP residue (CHEBI:65315, position 20b)
- NADPH [NADPH(4−)]: CHEBI:57783; formula C21H26N7O17P3, charge -4; SMILES NC(=O)C1=CN([C@@H]2O[C@H](COP(=O)([O-])OP(=O)([O-])OC[C@H]3O[C@@H](n4cnc5c(N)ncnc54)[C@H](OP(=O)([O-])[O-])[C@@H]3O)[C@@H](O)[C@H]2O)C=CC1
- H(+) [hydron]: CHEBI:15378; formula H, charge 1; SMILES [H+]
Reaction SMILES (left to right): *O[C@H]1[C@@H](O)[C@H](N2CCC(=O)NC2=O)O[C@@H]1COP(*)(=O)[O-].NC(=O)C1=CC=C[N+]([C@@H]2O[C@H](COP(=O)([O-])OP(=O)([O-])OC[C@H]3O[C@@H](N4C=NC5=C4N=CN=C5N)[C@H](OP(=O)([O-])[O-])[C@@H]3O)[C@@H](O)[C@H]2O)=C1>>*O[C@H]1[C@@H](O)[C@H](N2C=CC(=O)NC2=O)O[C@@H]1COP(*)(=O)[O-].NC(=O)C1=CN([C@@H]2O[C@H](COP(=O)([O-])OP(=O)([O-])OC[C@H]3O[C@@H](N4C=NC5=C4N=CN=C5N)[C@H](OP(=O)([O-])[O-])[C@@H]3O)[C@@H](O)[C@H]2O)C=CC1.[H+]
Status: approved, chemically balanced.
Specific form of: a 5,6-dihydrouridine in tRNA + NADP(+) = a uridine in tRNA + NADPH + H(+) (RHEA:23624)

Enzymes curated in Swiss-Prot (4 proteins, 4 organisms):
- Saccharomyces cerevisiae (strain ATCC 204508 / S288c) (Baker's yeast): DUS4 (Q06063; physiological direction right-to-left; experimental; PMID:14970222)
- Homo sapiens (Human): DUS4L (O95620; physiological direction right-to-left; by similarity)
- Mus musculus (Mouse): Dus4l (Q32M08; physiological direction right-to-left; by similarity)
- Schizosaccharomyces pombe (strain 972 / ATCC 24843) (Fission yeast): dus4 (O74553; physiological direction right-to-left; by similarity)

Literature: PMID:22123979, PMID:14970222

Enzyme classification: EC 1.3.1.90, tRNA-dihydrouridine(20a/20b) synthase [NAD(P)(+)]
Gene Ontology function: GO:0102267 tRNA-dihydrouridine20b synthase activity
Cross-references: MetaCyc RXN-12476
Rhea entry RHEA:53356.
